EC 1.14.19.1, stearoyl-CoA 9-desaturase (SABIO-RK enzyme)
Other names: stearoyl-CoA,ferrocytochrome-b5:oxygen oxidoreductase (9,10-dehydrogenating); Delta9-desaturase; acyl-CoA desaturase; fatty acid desaturase; stearoyl-CoA, hydrogen-donor:oxygen oxidoreductase
Class: Oxidoreductases > Acting on paired donors with incorporation of molecular oxygen > With oxidation of a pair of donors resulting in the reduction of molecular oxygen to two molecules of water

Reactions measured:
- O2 + Reduced acceptor + Stearoyl-CoA <-> 2 H2O + Oleoyl-CoA + Acceptor
- 2 NADH + 2 H+ + O2 + Stearoyl-CoA <-> 2 NAD+ + 2 H2O + Oleoyl-CoA